UMP biosynthesis via de novo pathway in Ehrlichia ruminantium (strain Gardel)

Class: Pyrimidine metabolism

Sub-pathway: (S)-dihydroorotate from bicarbonate
Step 2 of 3: Aspartate carbamoyltransferase catalytic subunit, gene pyrB (ERGA_CDS_04370), UniProt Q5FGW9, EC 2.1.3.2
  carbamoyl phosphate + L-aspartate = N-carbamoyl-L-aspartate + phosphate + H(+) [RHEA:20013]
  Evidence for the pathway: by sequence model
